# AduR regulon

Organism: Sinorhizobium meliloti 1021
Source: RegPrecise 3
Regulator type: Transcription factor
Size: 4 genes in 1 operons
Method: comparative genomics reconstruction; positions are relative to the first gene's start codon

Regulated operons:
Operon aduR-aduA-aduB-aduC
  Site: CAGCTTAATCGTTTAATCAT at -43 (score 6.3)
  aduR (SMb21272): Predicted transcriptional regulator for adenosine utilization, LacI family
  aduA (SMb21273): Predicted adenosine ABC transporter, substrate-binding protein
  aduB (SMb21274): Predicted adenosine ABC transporter, permease component 1
  aduC (SMb21275): Predicted adenosine ABC transporter, permease component 2

Biological process: Adenosine utilization
Effector: Adenosine
Regulator family: LacI
Regulator locus tag: SMb21272
Regulog: AduR - Rhizobiales
